Reaction: (2R)-3-(3,4-dihydroxyphenyl)lactate (MNXM2781) = 3-(3,4-dihydroxyphenyl)propanoate (MNXM3476)
Not balanced or not checked.
Compounds:
- (2R)-3-(3,4-dihydroxyphenyl)lactate (MNXM2781; chebi:71492), C9H9O5, charge -1, SMILES O=C([O-])[C@H](O)CC1=CC(O)=C(O)C=C1
- 3-(3,4-dihydroxyphenyl)propanoate (MNXM3476; chebi:58744), C9H9O4, charge -1, SMILES O=C([O-])CCC1=CC=C(O)C(O)=C1

The same reaction in each source database:
- KEGG: 3,4-Dihydroxyphenylpropanoate <=> (R)-3-(3,4-Dihydroxyphenyl)lactate
- ModelSEED: Dihydrocaffeic acid = 3-(3,4-Dihydroxyphenyl)lactate

Names: R08847

Source identifiers: KEGG R08847, ModelSEED rxn15818
MetaNetX MNXR112340
